EC 1.1.1.156: glycerol 2-dehydrogenase (NADP(+))

Reaction catalysed:
- glycerol + NADP(+) = dihydroxyacetone + NADPH + H(+)
Other names: dihydroxyacetone reductase
Class: Oxidoreductases (EC 1.-.-.-) > Acting on the CH-OH group of donors (EC 1.1.-.-) > With NAD(+) or NADP(+) as acceptor (EC 1.1.1.-)
Rhea reactions: glycerol + NADP(+) = dihydroxyacetone + NADPH + H(+) (RHEA:12753)

Swiss-Prot proteins (2 in 2 organisms):
- Saccharomyces cerevisiae (strain ATCC 204508 / S288c) (Baker's yeast): GCY1 (P14065)
- Trichoderma reesei (Filamentous fungus) (Hypocrea jecorina): gld2 (Q0GYU4)
